L-Leucyl-protein (cpd12104) in ModelSEED biochemistry

formula C10H17N3O4R2, charge 0, mass 244.0

KEGG C02429

Formed in:
- Protein + L-Leucyl-tRNA <=> tRNA + L-Leucyl-protein (rxn06491, EC 2.3.2.6)
- Protein + L-Leucyl-tRNA <=> tRNA(Leu) + L-Leucyl-protein (rxn39425)